# FBXO27 (F-box protein 27)

Organism: Homo sapiens
Source: UbiBrowser, known E3 ligase substrates

E3 family: F-box

Substrates (1):
- LAMP2 (lysosome associated membrane protein 2): PMID 28743755
